# rno-miR-133a-3p

Organism: Rattus norvegicus
Source: miRTarBase
Content: experimentally tested microRNA to target interactions; genes are those of the organism named

Repressed targets with strong evidence (8):
- Casp9 (caspase 9): Luciferase reporter assay, Western blot (site GTGCCUGUGGUCCUGGGACCAA, AAGCCCAAGGACCUUGGACCAG); Western blot, Luciferase reporter assay, Other; PMID 20056941, 17715156
- Ccn2 (cellular communication network factor 2): Luciferase reporter assay, Western blot; PMID 20056941
- Hcn2 (hyperpolarization activated cyclic nucleotide gated potassium and sodium channel 2): Reporter assay, real-timeRT-PCR, Western blot; PMID 17516552
- Klf15 (KLF transcription factor 15): Western blot; PMID 19720047
- Slc2a4 (solute carrier family 2 member 4): Luciferase reporter assay, Western blot; PMID 19720047
- Tagln2 (transgelin 2): Luciferase reporter assay, qRT-PCR, Western blot; PMID 25421410
- Tat (tyrosine aminotransferase): Immunocytochemistry, Luciferase reporter assay, qRT-PCR, Western blot (site GACCAA); PMID 27411382
- Tor2a (torsin family 2, member A): Chromatin immunoprecipitation, Immunofluorescence, Immunohistochemistry, Luciferase reporter assay, qRT-PCR, Western blot; PMID 26952533
